WDR44 (WD repeat domain 44)
Signalling relations curated in SPIKE. Organism: Homo sapiens.

Upstream: ATM regulates (effect not stated) WDR44 by phosphorylation [Matsuoka 2007, PMID 17525332]
Interacts with: GRB2 (Y2H) [PMID 20936779]; RAB11A (IP) [PMID 16189514]; SEC13 (IP) [PMID 16189514]